Caption: Transcriptomic results suggest differently altered pathways in PE- and PC-deficient mutants of S. meliloti. Comparison of transcript profiles of phospholipid-deficient mutants with S. meliloti wild type suggests that a pathway for C1 catabolism is upregulated (red) and pathways for inositol catabolism and iron uptake are downregulated (blue) in the PE-deficient mutant CS111 and that the pathway for succinoglycan biosynthesis and heat shock response are upregulated (orange) and pathways for inositol catabolism and flagellar synthesis are downregulated (pink) in the PC-deficient mutant OG10017. Proteins from altered transcripts are highlighted with the respective colors. For details see text, , , , .
Paper: ExoS/ChvI Two-Component Signal-Transduction System Activated in the Absence of Bacterial Phosphatidylcholine. Otto Geiger, et al. Front Plant Sci. 2021;12:678976. PMC8343143, F4
Pathway figure: ExoS/ChvI Two-Component Signal-Transduction System Activated in the Absence of Bacterial Phosphatidylcholine
